Pathway: L-tryptophan degradation via kynurenine pathway
Organism: Debaryomyces hansenii (strain ATCC 36239 / CBS 767 / BCRC 21394 / JCM 1990 / NBRC 0083 / IGC 2968) (Yeast) (Torulaspora hansenii)

Class: Amino-acid degradation

Sub-pathway: L-kynurenine from L-tryptophan
Step 2 of 2: Kynurenine formamidase, gene BNA7 (DEHA2D04422g), UniProt Q6BT11, EC 3.5.1.9
  N-formyl-L-kynurenine + H2O = L-kynurenine + formate + H(+) [RHEA:13009]
  Evidence for the pathway: by sequence model
